Curated chemical-gene interactions, Comparative Toxicogenomics Database
Organism: organism not stated

The compound results in decreased activity of protein:
- ADRA1B (PMID 7909562)

Interactions in context:
- the compound binds to and results in decreased activity of ADRA1B protein (PMID 16822496, 8773445, 8816361)

Compound: chlorethylclonidine (MeSH C051731)
